MNXR143897: reaction in the MetaNetX namespace

Reaction: UDP (MNXM1102128) + a sophorosyloxyfatty acid (MNXM114400) = a beta-D-glucosyloxyfatty acid (MNXM114484) + UDP-alpha-D-glucose (MNXM1364019)
Not balanced or not checked.
Compounds:
- UDP (MNXM1102128; chebi:58223), C9H11N2O12P2, charge -3, SMILES O=C1C=CN([C@@H]2O[C@H](COP(=O)([O-])OP(=O)([O-])[O-])[C@@H](O)[C@H]2O)C(=O)N1
- a sophorosyloxyfatty acid (MNXM114400; metacycM:Sophorosyloxy-Fatty-Acids)
- a beta-D-glucosyloxyfatty acid (MNXM114484; metacycM:Beta-D-Glucosyloxy-FAs)
- UDP-alpha-D-glucose (MNXM1364019; chebi:58885), C15H22N2O17P2, charge -2, SMILES O=C1C=CN([C@@H]2O[C@H](COP(=O)([O-])OP(=O)([O-])O[C@H]3O[C@H](CO)[C@@H](O)[C@H](O)[C@H]3O)[C@@H](O)[C@H]2O)C(=O)N1
EC numbers: 2.4.1

The same reaction in each source database:
- MetaCyc RXN-13886: UDP-alpha-D-glucose + a beta-D-glucosyloxyfatty acid => a sophorosyloxyfatty acid + UDP + H+
